# C1a-C1b:*-O1a:C8y-C8y
KEGG reaction class RC00269 (atom-type changes at the reaction centre, the different atoms and the matched atoms)

Substrate-product pairs
* Chlorophyllide / 7(1)-Hydroxychlorophyllide a
* 4-Cresol / p-Hydroxybenzyl alcohol
* (2-Naphthyl)methanol / 2-Methylnaphthalene
* 8-O-Methyltetrangulol / 19-Hydroxy-8-O-methyltetrangulol
* Toluene-4-sulfonate / 4-Sulfobenzyl alcohol
* 7,12-Dimethylbenz[a]anthracene / 7-Hydroxymethyl-12-methylbenz[a]anthracene
* Bacteriochlorophyllide c / 7-(Hydroxymethyl)bacteriochlorophyllide c
* Benzyl alcohol / Toluene
* m-Xylene / 3-Methylbenzyl alcohol
* o-Xylene / 2-Methylbenzyl alcohol
* p-Xylene / 4-Methylbenzyl alcohol
* Tetrangulol / 19-Hydroxytetrangulol
* 5-Methylcytosine in DNA / 5-Hydroxymethylcytosine in DNA
* Thymine / 5-Hydroxymethyluracil
* 1-Methylnaphthalene / 1-Hydroxymethylnaphthalene
* p-Cymene / p-Cumic alcohol
* Chlorophyll a / 7(1)-Hydroxychlorophyll a
* 3-Cresol / 3-Hydroxybenzyl alcohol

Reactions
* Chlorophyllide + Oxygen + NADPH + H+ <=> 7(1)-Hydroxychlorophyllide a + H2O + NADP+ (R08203)
* 4-Cresol + 2 Oxidized azurin + H2O <=> p-Hydroxybenzyl alcohol + 2 Reduced azurin + 2 H+ (R12133)
* 2-Methylnaphthalene + Oxygen + NADH + H+ <=> (2-Naphthyl)methanol + NAD+ + H2O (R06926)
* 8-O-Methyltetrangulol <=> 19-Hydroxy-8-O-methyltetrangulol (R06652)
* Toluene-4-sulfonate + Oxygen + NADH + H+ <=> 4-Sulfobenzyl alcohol + NAD+ + H2O (R05281)
* 7(1)-Hydroxychlorophyllide a <=> Chlorophyllide (R09066)
* 7,12-Dimethylbenz[a]anthracene + Oxygen + NADPH + H+ <=> 7-Hydroxymethyl-12-methylbenz[a]anthracene + H2O + NADP+ (R09441)
* S-Adenosyl-L-methionine + Bacteriochlorophyllide c + H2O <=> 7-(Hydroxymethyl)bacteriochlorophyllide c + 5'-Deoxyadenosine + L-Methionine (R11484)
* Benzyl alcohol + 2 Oxidized ferredoxin + H2O <=> Toluene + Oxygen + 2 Reduced ferredoxin + 2 H+ (R02550)
* m-Xylene + Oxygen + 2 Reduced ferredoxin + 2 H+ <=> 3-Methylbenzyl alcohol + 2 Oxidized ferredoxin + H2O (R05443)
* o-Xylene + Oxygen + 2 Reduced ferredoxin + 2 H+ <=> 2-Methylbenzyl alcohol + 2 Oxidized ferredoxin + H2O (R05442)
* p-Xylene + Oxygen + 2 Reduced ferredoxin + 2 H+ <=> 4-Methylbenzyl alcohol + 2 Oxidized ferredoxin + H2O (R05288)
* Tetrangulol <=> 19-Hydroxytetrangulol (R06653)
* 5-Methylcytosine in DNA + 2-Oxoglutarate + Oxygen <=> 5-Hydroxymethylcytosine in DNA + Succinate + CO2 (R11030)
* Thymine + 2-Oxoglutarate + Oxygen <=> 5-Hydroxymethyluracil + Succinate + CO2 (R01412)
* 1-Methylnaphthalene + Oxygen + NADH + H+ <=> 1-Hydroxymethylnaphthalene + NAD+ + H2O (R06916)
* p-Cymene + Oxygen + 2 Reduced ferredoxin + 2 H+ <=> p-Cumic alcohol + 2 Oxidized ferredoxin + H2O (R05266)
* 7(1)-Hydroxychlorophyll a + 2 Reduced ferredoxin + 2 H+ <=> Chlorophyll a + 2 Oxidized ferredoxin + H2O (R09071)
* 3-Cresol + Oxygen + NADH + H+ <=> 3-Hydroxybenzyl alcohol + NAD+ + H2O (R07665)

Pathways
* Xylene degradation (rn00622)
* Toluene degradation (rn00623)
* Naphthalene degradation (rn00626)
* Porphyrin metabolism (rn00860)
* Metabolism of xenobiotics by cytochrome P450 (rn00980)
* Biosynthesis of type II polyketide products (rn01057)
* Metabolic pathways (rn01100)
* Biosynthesis of secondary metabolites (rn01110)
* Microbial metabolism in diverse environments (rn01120)
* Degradation of aromatic compounds (rn01220)

Orthologs
* p-cymene methyl-monooxygenase [EC:1.14.15.25] (K10616)
* methylcytosine dioxygenase [EC:1.14.11.80] (K13097)
* chlorophyllide a oxygenase [EC:1.14.13.122] (K13600)
* toluene methyl-monooxygenase [EC:1.14.15.26] (K15757)
* toluene methyl-monooxygenase electron transfer component [EC:1.18.1.3] (K15758)
* toluene monooxygenase system protein A [EC:1.14.13.236 1.14.13.-] (K15760)
* toluene monooxygenase system protein B [EC:1.14.13.236 1.14.13.-] (K15761)
* toluene monooxygenase system ferredoxin subunit (K15762)
* toluene monooxygenase system protein D [EC:1.14.13.236 1.14.13.-] (K15763)
* toluene monooxygenase system protein E [EC:1.14.13.236 1.14.13.-] (K15764)
* toluene monooxygenase electron transfer component [EC:1.18.1.3] (K15765)
* p-toluenesulfonate methyl-monooxygenase oxygenase component TsaM [EC:1.14.13.-] (K15768)
* p-toluenesulfonate methyl-monooxygenase reductase component TsaB [EC:1.5.1.-] (K15769)
* cytochrome P450 family 2 subfamily B6 [EC:1.14.14.-] (K17709)
* 7-hydroxymethyl chlorophyll a reductase [EC:1.17.7.2] (K18010)
* p-cymene methyl-monooxygenase electron transfer component [EC:1.18.1.3] (K18293)
